# receptor-type tyrosine-protein phosphatase eta
KEGG ortholog K05698
Symbol: PTPRJ, DEP1, CD148
EC: 3.1.3.48

Pathways
  Adherens junction (map04520)
  Chemical carcinogenesis - reactive oxygen species (map05208)

Diseases
  Colorectal cancer (H00020)
  Thrombocytopenia (THC) (H00978)

Functional classification
  KEGG Orthology (KO) > Brite Hierarchies > Protein families: metabolism > Protein phosphatases and associated proteins
  KEGG Orthology (KO) > Brite Hierarchies > Protein families: signaling and cellular processes > CD molecules
  Enzymes > 3. Hydrolases > 3.1  Acting on ester bonds > 3.1.3  Phosphoric-monoester hydrolases > 3.1.3.48  protein-tyrosine-phosphatase
  Protein phosphatases and associated proteins > Protein tyrosine phosphatases (PTPs) > Class I PTPs (Classical) > Receptor PTPs
  CD molecules > Proteins

Genes in model organisms
  Homo sapiens (human): PTPRJ
  Mus musculus (house mouse): Ptprj
  Rattus norvegicus (rat): Ptprj
  Danio rerio (zebrafish): ptprja

Cross-references
  GO: 0005001

References
  Ostman A et al. Expression of DEP-1, a receptor-like protein-tyrosine-phosphatase, is enhanced with increasing cell density. Proc Natl Acad Sci U S A 91:9680-4 (1994) PMID:7937872
  Tarcic G et al. An unbiased screen identifies DEP-1 tumor suppressor as a phosphatase controlling EGFR endocytosis. Curr Biol 19:1788-98 (2009) doi:10.1016/j.cub.2009.09.048
  Holsinger LJ et al. The transmembrane receptor protein tyrosine phosphatase DEP1 interacts with p120(ctn). Oncogene 21:7067-76 (2002) doi:10.1038/sj.onc.1205858
